Single-cell transcriptomics reveals multiple chemoresistant properties in leukemic stem and progenitor cells in pediatric AML
Single-cell transcriptomics reveals multiple chemoresistant properties in leukemic stem and progenitor cells in pediatric AML. Yongping Zhang, et al. Genome Biol. 2023;24:199. PMC10472599, F8

Working model. In AML, HSPC-like leukemic cell populations exhibited one of two known chemoresistance-related expression signatures (LSC and OXPHOS) derived from mouse models (left panel). Among them, HSC-like leukemic cells characterized by the surface marker CD69 possessed chemoresistant capacity possibly via the CD69-mTOR axis. Suppression of the mTOR signaling pathway, in the CD69+ HSC-like cell subpopulation and CD69-overexpressing cell lines, might lead to cell quiescence via suppression of cell cycle regulators CCND1 and CDK6 (as shown in Figs. a and b, and Fig. S5a) and cell adhesion to stromal cells such as MSCs through the CXCR4-CXCL12 interaction (as shown in Fig. d, f). Patients with the CD69+ HSC-like subpopulation were associated with M0/M1 subtypes and specific genomic alterations and had worse clinical outcomes (right panel)

Automatic matches of the figure's words to Homo sapiens gene names (unchecked): CD69, CD34, MTOR, CCND1, CDK6, CXCR4, CXCL12, MSC, TP53, SET
